FES
Organism: Homo sapiens
Modification: phosphorylation
Protein name: Tyrosine-protein kinase Fes/Fps

Substrates and sites (the sources may list a subunit or partner of the modifying enzyme):
BCR: Tyr177 [HPRD, KEA, PhosphoSite, SIGNOR, Sparser, phosphoELM; PMID 12522270, 16497976, 8955135, 9178913, 9407116, 10405761, 12124177, 7529874, 15302586]; Tyr246 [HPRD, KEA, PhosphoSite, SIGNOR, Sparser, dbPTM, phosphoELM; PMID 16497976, 8955135, 10405761, 15302586]; Tyr276 [HPRD, KEA, PhosphoSite, phosphoELM; PMID 8955135]; Tyr279 [HPRD, KEA, PhosphoSite, SIGNOR, phosphoELM; PMID 8955135]; Tyr283 [HPRD, KEA, PhosphoSite, SIGNOR, phosphoELM; PMID 8622703, 8955135]
FES: Tyr156 [KEA; PMID 18083107]; Tyr713 [HPRD, KEA, PhosphoSite, REACH, RLIMS-P, SIGNOR, phosphoELM; PMID 8663427, 8334128]; Tyr811 [HPRD, KEA, PhosphoSite, REACH, SIGNOR, phosphoELM; PMID 8663427, 7687763]
FYN: Tyr365 [KEA; PMID 1985196]; Tyr417 [KEA; PMID 1985196]; Tyr420 [KEA; PMID 1985196]
NSF: Tyr83 [KEA, PhosphoSite, phosphoELM; PMID 15322554]
PECAM1: Tyr690 [SIGNOR; PMID 12972546]; Tyr713 [SIGNOR; PMID 12972546]
STAT3: Tyr705 [REACH, SIGNOR; PMID 15003822]